Depiction of the MAPK signaling pathway in the KEGG database
Network and Pathway-Based Integrated Analysis Identified a Novel “rs28457673–miR-15/16/195/424/497 Family–IGF1R–MAPK Signaling Pathway” Axis Associated With Post-stroke Depression. Yan Li, et al. Front Cell Dev Biol. 2020;8:622424. PMC7870784, F3

A depiction of the MAPK signaling pathway in the KEGG database. (A) We represented proteins or associated complexes that were encoded by PSD risk-related genes with a blue background, whereas we used red characters to represent the respective genes that encode them and that also contained miRNA target genes composed of miRSNPs located within their 3′-UTR regions. (B) Diagram of the schematics of the miRSNP–miRNA–gene–pathway axis. We used red lettering to represent high-risk genes and used blue circle to indicate their respectively identified regulatory miRNAs. We identified links between them seen in the connecting lines and which are indicative of the dynamics of regulatory influences of miRNAs upon the genes. The symbol representative of the switch is located upon the line showing the trend for mean values of the miRSNPs. We used the relatively large-sized circles on the peripheral in order to help denote the pathways miRSNPs that may have had important influences by way of their observed effects upon the ability of miRNAs to regulate target genes. We used orange-colored stars placed below miRNAs in order to represent the literature that reported miRNAs that have been characterized to significantly influence the regulation of target genes.

Candidate Homo sapiens genes, from OCR of the figure and alias matching: NLK, SAA1, DAXX
